84 reactions in ModelSEED biochemistry, ordered through shared intermediates.

1. dTDP-D-desosamine:3-O-mycarosylerythronolide-B 5-O-beta-D-desosaminyltransferase (rxn03820): 3-O-Mycarosylerythronolide B + dTDP-alpha-D-desosamine <=> H+ + dTDP + Erythromycin D. EC 2.4.1.278; dG'0 -4.8 +/- 0.7 kcal/mol (eQuilibrator)
2. dTDP-L-mycarose:erythronolide-B 3-O-alpha-mycarosyltransferase (rxn03819): H+ + dTDP + 3-O-Mycarosylerythronolide B <=> dTDP-beta-L-mycarose + Erythronolide B. EC 2.4.1.-, 2.4.1.328; dG'0 4.0 +/- 0.7 kcal/mol (eQuilibrator)
3. dTDP-L-mycarose:demethyllactenocin 4'-O-alpha-mycarosyltransferase (rxn14324): dTDP-beta-L-mycarose + Demethyllactenocin <=> H+ + dTDP + Demethylmacrocin. EC 2.4.1.318; dG'0 -4.0 +/- 0.7 kcal/mol (eQuilibrator)
4. S-Adenosyl-L-methionine:demethylmacrocin 2'''-O-methyltransferase (rxn02052): S-Adenosyl-L-methionine + Demethylmacrocin <=> S-Adenosyl-homocysteine + H+ + Macrocin. EC 2.1.1.102
5. S-adenosyl-L-methionine:macrocin 3'''-O-methyltransferase (rxn02051): S-Adenosyl-L-methionine + Macrocin <=> S-Adenosyl-homocysteine + H+ + Tylosin. EC 2.1.1.101
6. R06453 (rxn04314): Acetyl-CoA + 6 Methylmalonyl-CoA <=> 7 CoA + 6 CO2 + 8,8a-Deoxyoleandolide
7. R06454 (rxn04315): NADPH + O2 + 8,8a-Deoxyoleandolide => H2O + NADP + H+ + Oleandolide. EC 1.14.13.-
8. R06455 (rxn04316): dTDP-L-olivose + Oleandolide <=> H+ + dTDP + L-Olivosyl-oleandolide. EC 2.4.1.-; dG'0 -4.0 +/- 0.7 kcal/mol (eQuilibrator)
9. S-adenosyl-L-methionine:L-olivosyl-oleandolide B 3-O-methyltransferase (rxn04317): S-Adenosyl-L-methionine + L-Olivosyl-oleandolide <=> S-Adenosyl-homocysteine + H+ + L-Oleandrosyl-oleandolide. EC 2.1.1.239
10. R06457 (rxn04318): dTDP-D-desosamine + L-Oleandrosyl-oleandolide <=> H+ + dTDP + Romicil. EC 2.4.1.-
11. R06450 (rxn04311): dTDP-D-mycaminose + Tylactone <=> H+ + dTDP + 5-O-beta-D-Mycaminosyltylactone. EC 2.4.1.316; dG'0 -4.7 +/- 0.7 kcal/mol (eQuilibrator)
12. R06449 (rxn15616): 3 NADPH + 3 O2 + 3 H+ + 5-O-beta-D-Mycaminosyltylactone => 4 H2O + 3 NADP + 5-O-beta-D-Mycaminosyltylonolide
13. R06451 (rxn04312): dTDP-6-deoxy-D-allose + 5-O-beta-D-Mycaminosyltylonolide <=> H+ + dTDP + Demethyllactenocin. EC 2.4.1.317; dG'0 -5.5 +/- 0.7 kcal/mol (eQuilibrator)
14. dTDP-L-mycarose:demethyllactenocin 4'-O-alpha-mycarosyltransferase (rxn04313): dTDP-L-mycarose + Demethyllactenocin <=> H+ + dTDP + Demethylmacrocin. EC 2.4.1.-
15. R06484 (rxn04345): dTDP-L-oleandrose + Avermectin B2a aglycone <=> H+ + dTDP + Avermectin B2a monosaccharide. EC 2.4.1.-; dG'0 -4.0 +/- 0.7 kcal/mol (eQuilibrator)
16. R06485 (rxn04346): dTDP-L-oleandrose + Avermectin B2a monosaccharide <=> H+ + dTDP + Avermectin B2a. EC 2.4.1.-; dG'0 -4.0 +/- 0.7 kcal/mol (eQuilibrator)
17. R06486 (rxn04347): dTDP-L-oleandrose + Avermectin A2a aglycone <=> H+ + dTDP + Avermectin A2a monosaccharide. EC 2.4.1.-; dG'0 -4.0 +/- 0.7 kcal/mol (eQuilibrator)
18. R06487 (rxn04348): dTDP-L-oleandrose + Avermectin A2a monosaccharide <=> H+ + dTDP + Avermectin A2a. EC 2.4.1.-; dG'0 -4.0 +/- 0.7 kcal/mol (eQuilibrator)
19. R06488 (rxn04349): dTDP-L-oleandrose + Avermectin B1a aglycone <=> H+ + dTDP + Avermectin B1a monosaccharide. EC 2.4.1.-; dG'0 -4.0 +/- 0.7 kcal/mol (eQuilibrator)
20. R06489 (rxn04350): dTDP-L-oleandrose + Avermectin B1a monosaccharide <=> H+ + dTDP + Avermectin B1a. EC 2.4.1.-; dG'0 -4.0 +/- 0.7 kcal/mol (eQuilibrator)
21. R06490 (rxn04351): dTDP-L-oleandrose + Avermectin A1a aglycone <=> H+ + dTDP + Avermectin A1a monosaccharide. EC 2.4.1.-; dG'0 -4.0 +/- 0.7 kcal/mol (eQuilibrator)
22. R06491 (rxn04352): dTDP-L-oleandrose + Avermectin A1a monosaccharide <=> H+ + dTDP + Avermectin A1a. EC 2.4.1.-; dG'0 -4.0 +/- 0.7 kcal/mol (eQuilibrator)
23. R06492 (rxn04353): dTDP-L-oleandrose + Avermectin B2b aglycone <=> H+ + dTDP + Avermectin B2b monosaccharide. EC 2.4.1.-; dG'0 -4.0 +/- 0.7 kcal/mol (eQuilibrator)
24. R06493 (rxn04354): dTDP-L-oleandrose + Avermectin B2b monosaccharide <=> H+ + dTDP + Avermectin B2b. EC 2.4.1.-; dG'0 -4.0 +/- 0.7 kcal/mol (eQuilibrator)
25. R06494 (rxn04355): dTDP-L-oleandrose + Avermectin A2b aglycone <=> H+ + dTDP + Avermectin A2b monosaccharide. EC 2.4.1.-; dG'0 -4.0 +/- 0.7 kcal/mol (eQuilibrator)
26. R06495 (rxn04356): dTDP-L-oleandrose + Avermectin A2b monosaccharide <=> H+ + dTDP + Avermectin A2b. EC 2.4.1.-; dG'0 -4.0 +/- 0.7 kcal/mol (eQuilibrator)
27. R06496 (rxn04357): dTDP-L-oleandrose + Avermectin B1b aglycone <=> H+ + dTDP + Avermectin B1b monosaccharide. EC 2.4.1.-; dG'0 -4.0 +/- 0.7 kcal/mol (eQuilibrator)
28. R06497 (rxn04358): dTDP-L-oleandrose + Avermectin B1b monosaccharide <=> H+ + dTDP + Avermectin B1b. EC 2.4.1.-; dG'0 -4.0 +/- 0.7 kcal/mol (eQuilibrator)
29. R06498 (rxn04359): dTDP-L-oleandrose + Avermectin A1b aglycone <=> H+ + dTDP + Avermectin A1b monosaccharide. EC 2.4.1.-; dG'0 -4.0 +/- 0.7 kcal/mol (eQuilibrator)
30. R06499 (rxn04360): dTDP-L-oleandrose + Avermectin A1b monosaccharide <=> H+ + dTDP + Avermectin A1b. EC 2.4.1.-; dG'0 -4.0 +/- 0.7 kcal/mol (eQuilibrator)
31. R06506 (rxn04367): Erythromycin C + dTDP-L-megosamine <=> H+ + dTDP + Megalomicin A. dG'0 -2.6 +/- 0.7 kcal/mol (eQuilibrator)
32. R06503 (rxn04364): Megalomicin A <=> Megalomicin B
33. propanoyl-CoA:(2S)-methylmalonyl-CoA malonyltransferase (cyclizing) (rxn14196): 6 NADPH + 12 H+ + Propionyl-CoA + 6 Methylmalonyl-CoA => H2O + 6 NADP + 7 CoA + 6 CO2 + 6-Deoxyerythronolide B. EC 2.3.1.94
34. R05270 (rxn03582): O2 + 6-Deoxyerythronolide B <=> Erythronolide B. EC 1.14.-.-
35. propanoyl-CoA:(2S)-methylmalonyl-CoA malonyltransferase (cyclizing) (rxn14350): 6 NADPH + 12 H+ + Propionyl-CoA + 6 D-methylmalonyl-CoA => H2O + 6 NADP + 7 CoA + 6 CO2 + 6-Deoxyerythronolide B. EC 2.3.1.94
36. 6-deoxyerythronolide B monooxygenase (rxn23248): NADPH + O2 + H+ + 6-Deoxyerythronolide B => H2O + NADP + Erythronolide B. EC 1.14.13.-, 1.14.13.188
37. R06448 (rxn15614): 7 NADPH + 15 H+ + 2 Malonyl-CoA + 5 Methylmalonyl-CoA + Ethylmalonyl-CoA => 3 H2O + 7 NADP + 8 CoA + 8 CO2 + Tylactone
38. R06448 (rxn15615): 7 NADPH + 15 H+ + 2 Malonyl-CoA + 5 L-methylmalonyl-CoA + Ethylmalonyl-CoA => 3 H2O + 7 NADP + 8 CoA + 8 CO2 + Tylactone
39. R06453 (rxn15617): 6 NADPH + 13 H+ + Malonyl-CoA + 6 L-methylmalonyl-CoA => H2O + 6 NADP + 7 CoA + 7 CO2 + 8,8a-Deoxyoleandolide
40. unnamed reaction (rxn39724): 2 NADPH + 2 O2 + 2 H+ + 8,8a-Deoxyoleandolide => 3 H2O + 2 NADP + Oleandolide
41. R06458 (rxn15618): 5 NADPH + 11 H+ + Malonyl-CoA + 5 Methylmalonyl-CoA => 2 H2O + 5 NADP + 6 CoA + 6 CO2 + 10-Deoxymethynolide
42. dTDP-3-dimethylamino-3,4,6-trideoxy-alpha-D-glucopyranose:10-deoxymethynolide 3-dimethylamino-4,6-dideoxy-alpha-D-glucosyltransferase (rxn04321): dTDP-D-desosamine + 10-Deoxymethynolide <=> H+ + dTDP + YC-17. EC 2.4.1.277
43. R06462 (rxn04323): NADPH + O2 + H+ + YC-17 => H2O + NADP + Neomethymycin. EC 1.14.13.185
44. R06458 (rxn15619): 5 NADPH + 11 H+ + Malonyl-CoA + 5 L-methylmalonyl-CoA => 2 H2O + 5 NADP + 6 CoA + 6 CO2 + 10-Deoxymethynolide
45. dTDP-3-dimethylamino-3,4,6-trideoxy-alpha-D-glucopyranose:10-deoxymethynolide 3-dimethylamino-4,6-dideoxy-alpha-D-glucosyltransferase (rxn39726): dTDP-alpha-D-desosamine + 10-Deoxymethynolide <=> H+ + dTDP + YC-17. EC 2.4.1.277; dG'0 -4.8 +/- 0.7 kcal/mol (eQuilibrator)
46. R06463 (rxn04324): NADPH + O2 + H+ + YC-17 => H2O + NADP + Methymycin
47. R06459 (rxn15620): 5 NADPH + 12 H+ + Malonyl-CoA + 6 Methylmalonyl-CoA => 2 H2O + 5 NADP + 7 CoA + 7 CO2 + Narbonolide
48. dTDP-3-dimethylamino-3,4,6-trideoxy-alpha-D-glucopyranose:narbonolide 3-dimethylamino-4,6-dideoxy-alpha-D-glucosyltransferase (rxn04322): dTDP-D-desosamine + Narbonolide <=> H+ + dTDP + Narbomycin. EC 2.4.1.277
49. R06464 (rxn04325): NADPH + O2 + H+ + Narbomycin => H2O + NADP + Pikromycin
50. R06459 (rxn15621): 5 NADPH + 12 H+ + Malonyl-CoA + 6 L-methylmalonyl-CoA => 2 H2O + 5 NADP + 7 CoA + 7 CO2 + Narbonolide
51. dTDP-3-dimethylamino-3,4,6-trideoxy-alpha-D-glucopyranose:narbonolide 3-dimethylamino-4,6-dideoxy-alpha-D-glucosyltransferase (rxn39727): dTDP-alpha-D-desosamine + Narbonolide <=> H+ + dTDP + Narbomycin. dG'0 -4.7 +/- 0.7 kcal/mol (eQuilibrator)
52. unnamed reaction (rxn39725): dTDP-alpha-D-desosamine + L-Oleandrosyl-oleandolide <=> H+ + dTDP + Romicil. dG'0 -4.8 +/- 0.7 kcal/mol (eQuilibrator)
53. R06480 (rxn15622): 9 NADPH + 21 H+ + 7 Malonyl-CoA + 2-Methylbutyryl-CoA + 5 Methylmalonyl-CoA => 5 H2O + 9 NADP + 13 CoA + 12 CO2 + 6,8a-Seco-6,8a-deoxy-5-oxoavermectin ''2a'' aglycone
54. R06465 (rxn04326): NADPH + O2 + 6,8a-Seco-6,8a-deoxy-5-oxoavermectin ''2a'' aglycone => H2O + NADP + H+ + 5-Oxoavermectin ''2a'' aglycone. EC 1.14.-.-
55. R06472 (rxn04333): NADPH + H+ + 5-Oxoavermectin ''2a'' aglycone <=> NADP + Avermectin B2a aglycone. dG'0 -2.2 +/- 0.4 kcal/mol (eQuilibrator)
56. R06476 (rxn04337): S-Adenosyl-L-methionine + Avermectin B2a aglycone <=> S-Adenosyl-homocysteine + H+ + Avermectin A2a aglycone. EC 2.1.1.-
57. R06480 (rxn15623): 9 NADPH + 21 H+ + 7 Malonyl-CoA + 2-Methylbutyryl-CoA + 5 L-methylmalonyl-CoA => 5 H2O + 9 NADP + 13 CoA + 12 CO2 + 6,8a-Seco-6,8a-deoxy-5-oxoavermectin ''2a'' aglycone
58. R06481 (rxn15624): 9 NADPH + 21 H+ + 7 Malonyl-CoA + 2-Methylbutyryl-CoA + 5 Methylmalonyl-CoA => 6 H2O + 9 NADP + 13 CoA + 12 CO2 + 6,8a-Seco-6,8a-deoxy-5-oxoavermectin ''1a'' aglycone
59. R06467 (rxn04328): NADPH + O2 + 6,8a-Seco-6,8a-deoxy-5-oxoavermectin ''1a'' aglycone => H2O + NADP + H+ + 5-Oxoavermectin ''1a'' aglycone. EC 1.14.-.-
60. R06473 (rxn04334): NADPH + H+ + 5-Oxoavermectin ''1a'' aglycone <=> NADP + Avermectin B1a aglycone. dG'0 -2.2 +/- 0.4 kcal/mol (eQuilibrator)
61. R06477 (rxn04338): S-Adenosyl-L-methionine + Avermectin B1a aglycone <=> S-Adenosyl-homocysteine + H+ + Avermectin A1a aglycone. EC 2.1.1.-
62. R06481 (rxn15625): 9 NADPH + 21 H+ + 7 Malonyl-CoA + 2-Methylbutyryl-CoA + 5 L-methylmalonyl-CoA => 6 H2O + 9 NADP + 13 CoA + 12 CO2 + 6,8a-Seco-6,8a-deoxy-5-oxoavermectin ''1a'' aglycone
63. R06482 (rxn15626): 9 NADPH + 21 H+ + 7 Malonyl-CoA + Isobutyryl-CoA + 5 Methylmalonyl-CoA => 5 H2O + 9 NADP + 13 CoA + 12 CO2 + 6,8a-Seco-6,8a-deoxy-5-oxoavermectin ''2b'' aglycone
64. R06468 (rxn04329): NADPH + O2 + 6,8a-Seco-6,8a-deoxy-5-oxoavermectin ''2b'' aglycone => H2O + NADP + H+ + 5-Oxoavermectin ''2b'' aglycone. EC 1.14.-.-
65. R06474 (rxn04335): NADPH + H+ + 5-Oxoavermectin ''2b'' aglycone <=> NADP + Avermectin B2b aglycone. dG'0 -2.2 +/- 0.4 kcal/mol (eQuilibrator)
66. R06478 (rxn04339): S-Adenosyl-L-methionine + Avermectin B2b aglycone <=> S-Adenosyl-homocysteine + H+ + Avermectin A2b aglycone. EC 2.1.1.-
67. R06482 (rxn15627): 9 NADPH + 21 H+ + 7 Malonyl-CoA + Isobutyryl-CoA + 5 L-methylmalonyl-CoA => 5 H2O + 9 NADP + 13 CoA + 12 CO2 + 6,8a-Seco-6,8a-deoxy-5-oxoavermectin ''2b'' aglycone
68. R06483 (rxn15628): 9 NADPH + 21 H+ + 7 Malonyl-CoA + Isobutyryl-CoA + 5 Methylmalonyl-CoA => 6 H2O + 9 NADP + 13 CoA + 12 CO2 + 6,8a-Seco-6,8a-deoxy-5-oxoavermectin ''1b'' aglycone
69. R06470 (rxn04331): NADPH + O2 + 6,8a-Seco-6,8a-deoxy-5-oxoavermectin ''1b'' aglycone => H2O + NADP + H+ + 5-Oxoavermectin ''1b'' aglycone. EC 1.14.-.-
70. R06475 (rxn04336): NADPH + H+ + 5-Oxoavermectin ''1b'' aglycone <=> NADP + Avermectin B1b aglycone. dG'0 -2.2 +/- 0.4 kcal/mol (eQuilibrator)
71. R06479 (rxn04340): S-Adenosyl-L-methionine + Avermectin B1b aglycone <=> S-Adenosyl-homocysteine + H+ + Avermectin A1b aglycone. EC 2.1.1.-
72. R06483 (rxn15629): 9 NADPH + 21 H+ + 7 Malonyl-CoA + Isobutyryl-CoA + 5 L-methylmalonyl-CoA => 6 H2O + 9 NADP + 13 CoA + 12 CO2 + 6,8a-Seco-6,8a-deoxy-5-oxoavermectin ''1b'' aglycone
73. unnamed reaction (rxn39723): 6 NADPH + 13 H+ + Malonyl-CoA + 6 Methylmalonyl-CoA => H2O + 6 NADP + 7 CoA + 7 CO2 + 8,8a-Deoxyoleandolide
74. R05519 (rxn03808): O2 + Abomacetin => H2O + Erythromycin E
75. S-adenosyl-L-methionine:erythromycin-C 3''-O-methyltransferase (rxn03809): S-Adenosyl-homocysteine + H+ + Abomacetin <=> S-Adenosyl-L-methionine + Erythromycin C. EC 2.1.1.254
76. erythromycin-D,NADPH:oxygen oxidoreductase (12-hydroxylating) (rxn03811): Erythromycin C <=> Erythromycin D. EC 1.14.13.154
77. erythromycin-D,NADPH:oxygen oxidoreductase (12-hydroxylating) (rxn39504): NADPH + O2 + H+ + Erythromycin D => H2O + NADP + Erythromycin C. EC 1.14.13.154
78. erythromycin-B,NADPH:oxygen oxidoreductase (12-hydroxylating) (rxn03810): Abomacetin <=> Erythromycin B. EC 1.14.13.154
79. S-adenosyl-L-methionine:erythromycin-D 3''-O-methyltransferase (rxn03821): S-Adenosyl-homocysteine + H+ + Erythromycin B <=> S-Adenosyl-L-methionine + Erythromycin D. EC 2.1.1.254
80. R06504 (rxn04365): Megalomicin A => Megalomicin C1
81. R06505 (rxn04366): Megalomicin A <=> Megalomicin C2
82. erythromycin-B,NADPH:oxygen oxidoreductase (12-hydroxylating) (rxn39503): NADPH + O2 + H+ + Erythromycin B => H2O + NADP + Abomacetin
83. unnamed reaction (rxn39722): 2 NADPH + 2 O2 + 2 H+ + 5-O-beta-D-Mycaminosyltylactone => 3 H2O + 2 NADP + 20-Oxo-5-O-beta-mycaminosyltylactone
84. 20-oxo-5-O-beta-mycaminosyltylactone,NADPH:oxygen oxidoreductase (23-hydroxylating) (rxn40402): NADPH + O2 + H+ + 20-Oxo-5-O-beta-mycaminosyltylactone => H2O + NADP + 5-O-beta-D-Mycaminosyltylonolide. EC 1.14.13.186

The KEGG pathway above is Biosynthesis of 12-, 14- and 16-membered macrolides.